Enzyme: 1-deoxypentalenic acid 11beta-hydroxylase
EC 1.14.11.35
Class: Oxidoreductases > Acting on paired donors, with incorporation or reduction of molecular oxygen > With 2-oxoglutarate as one donor, and incorporation of one atom of oxygen into each donor
Systematic name: 1-deoxypentalenic acid,2-oxoglutarate:oxygen oxidoreductase
Also called: ptlH (gene name); sav2991 (gene name); pntH (gene name)

[Reaction]
1-deoxypentalenate + 2-oxoglutarate + O2 = 1-deoxy-11beta-hydroxypentalenate + succinate + CO2

[Reactions in KEGG]
1-Deoxypentalenate + 2-Oxoglutarate + Oxygen <=> 1-Deoxy-11beta-hydroxypentalenate + Succinate + CO2 (R10157)

[Substrates]
1-deoxypentalenate; 2-oxoglutarate; O2

[Products]
1-deoxy-11beta-hydroxypentalenate; succinate; CO2

[Pathways]
Biosynthesis of various antibiotics (map00998)
Metabolic pathways (map01100)
Biosynthesis of secondary metabolites (map01110)

[Comment]
The enzyme requires iron(II) and ascorbate. Isolated from the bacterium Streptomyces avermitilis. Part of the pathway for pentalenolactone biosynthesis.

[Orthologs]
1-deoxypentalenic acid 11beta-hydroxylase (pntH, ptlH, K18056)

[History]
EC 1.14.11.35 created 2012

[References]
You Z et al. Pentalenolactone biosynthesis. Molecular cloning and assignment of biochemical function to PtlH, a non-heme iron dioxygenase of Streptomyces avermitilis. J Am Chem Soc 128:6566-7 (2006) PMID:16704250
You Z et al. Crystal structure of the non-heme iron dioxygenase PtlH in pentalenolactone biosynthesis. J Biol Chem 282:36552-60 (2007) PMID:17942405
